Sensing of double-stranded DNA (dsDNA) by the cGAS–STING pathway during fungal infection
Cytosolic receptors and signaling in antifungal immunity. Sandra Khau, et al. EMBO J. 2025 Dec;44(24). PMC12705816, F3

Upon fungal infection, cytosolic dsDNA is detected by cGAS, leading to STING activation and subsequent production of type-I interferons. Activated STING then translocates to the endoplasmic reticulum, where it promotes recruitment of light-chain 3 (LC3) to facilitate phagolysosome formation. STING interacts with Src, thereby inhibiting SYK activation and subsequent antifungal signaling. Recently, C. albicans was shown to produce extracellular vesicles containing dsDNA that is sensed by cGAS, raising the possibility that a similar mechanism might occur during A. fumigatus infection. The detrimental role of the cGAS–STING pathway in A. fumigatus and C. albicans infection models is demonstrated by the reduced susceptibility of cGas–/– or Sting–/– mice

Text mining of the figure suggests these Homo sapiens genes: CGAS, SRC, SYK, TBK1, IRF3
